Regulator: PPP1R13L (protein phosphatase 1 regulatory subunit 13 like)
Species: Homo sapiens
Database: CollecTRI2
Regulator class: DNA-binding transcription factor
Content: signed links from curated resources and from text mining of abstracts (ExTRI2); counts in brackets are statements of an increase or a decrease

Activated targets (12):
- GSTP1 (glutathione S-transferase pi 1): ExTRI2; PMID 31938994
- CDK1 (cyclin dependent kinase 1): ExTRI2; PMID 26024388
- HMOX1 (heme oxygenase 1): ExTRI2; PMID 31938994
- H2AX (H2A.X variant histone): ExTRI2; PMID 24668753
- HIF1A (hypoxia inducible factor 1 subunit alpha): ExTRI2 (2 up, 0 down); PMID 35169254
- MAP1LC3A (microtubule associated protein 1 light chain 3 alpha): ExTRI2; PMID 31615473
- NFE2L2 (NFE2 like bZIP transcription factor 2): ExTRI2 (2 up, 0 down); PMID 33332723, 31938994
- TP63 (tumor protein p63): ExTRI2; PMID 25341046, 21930934, 28418858
- ESPL1 (extra spindle pole bodies like 1, separase): ExTRI2; PMID 21926165
- FHL2 (four and a half LIM domains 2): ExTRI2; PMID 28402264
- CCNB1 (cyclin B1): ExTRI2; PMID 26024388
- ATG5 (autophagy related 5): ExTRI2; PMID 31615473

Repressed targets (12):
- IL6 (interleukin 6): ExTRI2; PMID 33942299
- IL1B (interleukin 1 beta): ExTRI2; PMID 33942299
- MIR34A (microRNA 34a): ExTRI2; PMID 27765948
- TP73 (tumor protein p73): ExTRI2; PMID 18593889
- CXCL3 (C-X-C motif chemokine ligand 3): ExTRI2 (0 up, 2 down); PMID 33942299
- CDKN1A (cyclin dependent kinase inhibitor 1A): ExTRI2; PMID 21184255
- BAX (BCL2 associated X, apoptosis regulator): ExTRI2, GEREDB (1 up, 2 down); PMID 17391696, 33128543, 29896428, 25444901
- BBC3 (BCL2 binding component 3): ExTRI2 (1 up, 1 down); PMID 24714389, 29896428, 25444901
- TNF (tumor necrosis factor): ExTRI2; PMID 33942299
- CCND1 (cyclin D1): ExTRI2; PMID 21184255
- FAS (Fas cell surface death receptor): ExTRI2; PMID 24714389
- TP53 (tumor protein p53): ExTRI2 (0 up, 29 down); PMID 33128543, 36746936, 33336692, 31866490, 24714389, 18798069, 21192816, 30105797 and 19 more

Targets with no sign in the literature, given a positive sign by the database's default rules (4):
- KEAP1 (kelch like ECH associated protein 1): ExTRI2; PMID 33332723
- LGALS3BP (galectin 3 binding protein): ExTRI2; PMID 2663988
- RELA (RELA proto-oncogene, NF-kB subunit): ExTRI2; PMID 26646590, 34312379
- PMAIP1 (phorbol-12-myristate-13-acetate-induced protein 1): ExTRI2; PMID 24777476
